Cycloheximide (part 4 of 4)
Homo sapiens, Comparative Toxicogenomics Database, MeSH D003513

- Cycloheximide inhibits the reaction [Paclitaxel results in increased expression of TNFRSF10B protein] (PMID 11212279)
- Cycloheximide promotes the reaction [Celecoxib results in increased expression of TNFRSF10B protein] (PMID 15572759)
- [N-(2-cyclohexyloxy-4-nitrophenyl)methanesulfonamide promotes the reaction [sodium arsenite results in increased expression of and results in increased localization of TNFRSF10B protein]] results in increased susceptibility to [TNFSF10 protein co-treated with Cycloheximide] (PMID 18222423)
- [Tetrachlorodibenzodioxin co-treated with Cycloheximide] results in decreased expression of TNFRSF11B mRNA (PMID 19684285)
- Cycloheximide inhibits the reaction [Tetrachlorodibenzodioxin results in increased expression of TNFRSF8 mRNA] (PMID 11007951)
- Cycloheximide inhibits the reaction [Tetrachlorodibenzodioxin results in decreased expression of TNFSF10 mRNA] (PMID 11007951)
- Cycloheximide inhibits the reaction [Tetrachlorodibenzodioxin results in decreased expression of TNFSF11 mRNA] (PMID 11007951)
- Cycloheximide inhibits the reaction [Tetrachlorodibenzodioxin results in increased expression of TNNC1 mRNA] (PMID 11007951)
- Cycloheximide inhibits the reaction [Fluorouracil results in increased expression of TP53 protein] (PMID 15016801)
- Cycloheximide promotes the reaction [Chlorpyrifos results in decreased expression of TP53 protein] (PMID 27993609)
- leptomycin B inhibits the reaction [Cycloheximide results in increased degradation of TP53 protein] (PMID 31645432)
- TP53 mutant form results in increased susceptibility to Cycloheximide (PMID 21875941)
- Cycloheximide inhibits the reaction [Arsenic Trioxide results in increased expression of TP53I11 mRNA] (PMID 19333544)
- Cycloheximide inhibits the reaction [trichostatin A results in increased expression of TP63 protein alternative form] (PMID 20043870)
- tanshinone inhibits the reaction [Cycloheximide results in increased degradation of TRPV4 protein] (PMID 39089414)
- Cycloheximide inhibits the reaction [Tetrachlorodibenzodioxin results in decreased expression of TUBGCP3 mRNA] (PMID 11007951)
- Cycloheximide inhibits the reaction [Acrolein results in increased expression of TXNRD1 mRNA] (PMID 15652504)
- Cycloheximide inhibits the reaction [sulforaphane results in increased expression of TXNRD1 mRNA] (PMID 12663510)
- salinomycin inhibits the reaction [Cycloheximide results in decreased expression of TYMP protein] (PMID 30796972)
- tanespimycin inhibits the reaction [salinomycin inhibits the reaction [Cycloheximide results in decreased expression of TYMP protein]] (PMID 30796972)
- cinobufagin promotes the reaction [Cycloheximide results in decreased expression of TYMS protein] (PMID 35427566)
- Cycloheximide inhibits the reaction [trichostatin A results in decreased expression of TYMS mRNA] (PMID 17172411)
- Cycloheximide inhibits the reaction [Quercetin results in increased activity of TYR protein] (PMID 14717847)
- [Cycloheximide co-treated with Estradiol] results in decreased expression of UGT1A1 mRNA (PMID 15072547)
- Antimycin A inhibits the reaction [Cycloheximide results in decreased expression of ULK1 protein] (PMID 27629431)
- Cycloheximide inhibits the reaction [Antimycin A results in increased expression of ULK1 protein] (PMID 27629431)
- Cycloheximide inhibits the reaction [sodium arsenite results in increased expression of VEGFA mRNA] (PMID 11641398)
- Cycloheximide promotes the reaction [cobaltous chloride results in increased expression of VEGFA mRNA] (PMID 8537383)
- Cycloheximide promotes the reaction [nickel chloride results in increased expression of VEGFA mRNA] (PMID 8537383)
- Cycloheximide promotes the reaction [Oxygen deficiency results in increased expression of VEGFA mRNA] (PMID 8537383)
- Cycloheximide inhibits the reaction [Tetrachlorodibenzodioxin results in decreased expression of VEGFD mRNA] (PMID 11007951)
- VIRMA gene SNP affects the susceptibility to Cycloheximide (PMID 25622337)
- Cycloheximide inhibits the reaction [Tetrachlorodibenzodioxin results in decreased expression of VLDLR mRNA] (PMID 11007951)
- Cycloheximide inhibits the reaction [Tetrachlorodibenzodioxin results in decreased expression of VSNL1 mRNA] (PMID 11007951)
- WWOX gene SNP affects the susceptibility to Cycloheximide (PMID 25622337)
- [Tetrachlorodibenzodioxin co-treated with Cycloheximide] results in increased expression of YAP1 mRNA (PMID 19684285)

Effects on cell and tissue processes:
- Cycloheximide inhibits the reaction [[Colchicine co-treated with Tretinoin] results in increased apoptotic DNA fragmentation], in Brain, Cell Line, Tumor (PMID 8135827)
- Cycloheximide results in increased apoptotic DNA fragmentation, in Amnion, Epithelium, Cells, Cultured (PMID 10554762)
- Cycloheximide results in increased apoptotic DNA fragmentation, in Stomach, Cell Line, Tumor (PMID 9326359)
- Dexamethasone inhibits the reaction [Cycloheximide results in increased apoptotic DNA fragmentation], in Stomach, Cell Line, Tumor (PMID 9326359)
- Cycloheximide affects the reaction [Daunorubicin results in increased apoptotic process], in HeLa Cells (PMID 7688510)
- Cycloheximide affects the reaction [Doxorubicin results in increased apoptotic process], in HeLa Cells (PMID 7688510)
- Cycloheximide affects the reaction [IL15 results in decreased apoptotic process], in Neutrophils (PMID 14982947)
- [Cycloheximide co-treated with FAS protein] affects apoptotic process, in Fibroblasts, Cells, Cultured (PMID 11010806)
- [Cycloheximide co-treated with TNF protein] results in increased apoptotic process, in HeLa Cells (PMID 12925536)
- [[Cycloheximide co-treated with TNF protein] results in increased apoptotic process] which results in increased cleavage of PARP1 protein, in HeLa Cells (PMID 12925536)
- Cycloheximide inhibits the reaction [3-Hydroxyanthranilic Acid results in increased apoptotic process], in Monocytes, Cell Line (PMID 11392499)
- Cycloheximide inhibits the reaction [[benzyloxycarbonylleucyl-leucyl-leucine aldehyde co-treated with BAX protein] results in increased apoptotic process], in HCT116 Cells (PMID 17912641)
- Cycloheximide inhibits the reaction [[benzyloxycarbonylleucyl-leucyl-leucine aldehyde co-treated with BAX protein] results in increased apoptotic process], in Prostate, Cell Line, Tumor (PMID 17912641)
- Cycloheximide inhibits the reaction [Bortezomib results in increased apoptotic process], in Myeloid Cells, Cell Line, Tumor (PMID 18641367)
- Cycloheximide inhibits the reaction [Bortezomib results in increased apoptotic process], in Adipocytes, Cell Line, Tumor (PMID 25576094)
- Cycloheximide inhibits the reaction [Cyclosporine results in increased apoptotic process], in Mesangial Cells, Cells, Cultured (PMID 10760090)
- Cycloheximide inhibits the reaction [Cyclosporine results in increased apoptotic process], in Human Umbilical Vein Endothelial Cells (PMID 10760090)
- Cycloheximide inhibits the reaction [Cyclosporine results in increased apoptotic process], in Kidney Tubules, Epithelial Cells, Cells, Cultured (PMID 10760090)
- Cycloheximide inhibits the reaction [Dexamethasone results in decreased apoptotic process], in Neuroglia, Cell Line, Tumor (PMID 7540953)
- Cycloheximide inhibits the reaction [Fenretinide results in increased apoptotic process], in HL-60 Cells (PMID 7811993)
- Cycloheximide inhibits the reaction [GGTI 298 results in increased apoptotic process], in Umbilical Veins, Endothelial Cells, Cells, Cultured (PMID 11839765)
- Cycloheximide inhibits the reaction [Irinotecan results in increased apoptotic process], in Liver, Cell Line, Tumor (PMID 8806462)
- Cycloheximide inhibits the reaction [LGALS9 protein results in increased apoptotic process], in T-Lymphocytes, Cell Line, Tumor (PMID 12646627)
- Cycloheximide inhibits the reaction [Lovastatin results in increased apoptotic process], in Thyroid Gland, Cell Line, Tumor (PMID 12933658)
- Cycloheximide inhibits the reaction [Lovastatin results in increased apoptotic process], in Umbilical Veins, Endothelial Cells, Cells, Cultured (PMID 11839765)
- Cycloheximide inhibits the reaction [[Paclitaxel results in increased phosphorylation of BCL2 protein] which results in increased apoptotic process], in Kidney, Cell Line (PMID 11726273)
- Cycloheximide inhibits the reaction [Paraquat results in increased apoptotic process], in Neurons, Cell Line, Tumor (PMID 18056701)
- Cycloheximide inhibits the reaction [perfosfamide results in increased apoptotic process], in T-Lymphocytes (PMID 18034189)
- Cycloheximide inhibits the reaction [TP53 protein results in increased apoptotic process], in T-Lymphocytes, Tumor Cells, Cultured (PMID 9395239)
- Cycloheximide inhibits the reaction [TP53 results in increased apoptotic process], in HeLa Cells (PMID 8570169)
- Cycloheximide inhibits the reaction [[Vorinostat co-treated with Bortezomib] results in increased apoptotic process], in Myeloid Cells, Cell Line, Tumor (PMID 18641367)
- Cycloheximide inhibits the reaction [Y 27632 results in increased apoptotic process], in Umbilical Veins, Endothelial Cells, Cells, Cultured (PMID 11839765)
- Cycloheximide promotes the reaction [Citalopram results in increased apoptotic process], in Lymphocytes (PMID 9443068)
- Cycloheximide promotes the reaction [Clomipramine results in increased apoptotic process], in Lymphocytes (PMID 9443068)
- Cycloheximide promotes the reaction [FAS protein results in increased apoptotic process], in Tumor Cells, Cultured (PMID 15924153)
- Cycloheximide promotes the reaction [Imipramine results in increased apoptotic process], in Lymphocytes (PMID 9443068)
- Cycloheximide promotes the reaction [Quercetin results in increased apoptotic process] (PMID 8069862)
- Cycloheximide promotes the reaction [TNF protein results in increased apoptotic process], in HEK293 Cells (PMID 12925536)
- Cycloheximide results in decreased apoptotic process, in B-Lymphocytes, Cells, Cultured (PMID 9647221)
- Cycloheximide results in decreased apoptotic process, in T-Lymphocytes, Cells, Cultured (PMID 11943151)
- Cycloheximide results in increased apoptotic process, in Amnion, Epithelium, Cells, Cultured (PMID 10554762)
- Cycloheximide results in increased apoptotic process, in Jurkat Cells (PMID 10222263, 17724027)
- Cycloheximide results in increased apoptotic process, in Stomach, Cell Line, Tumor (PMID 9326359)
- Cycloheximide results in increased apoptotic process, in HEK293 Cells (PMID 12925536)
- Dexamethasone inhibits the reaction [Cycloheximide results in increased apoptotic process], in Stomach, Cell Line, Tumor (PMID 9326359)
- Docosahexaenoic Acids inhibits the reaction [[TNF co-treated with Cycloheximide] results in increased apoptotic process], in Monocytes, U937 Cells (PMID 10801904)
- Glucose inhibits the reaction [[S-Nitrosoglutathione results in increased abundance of Nitric Oxide] inhibits the reaction [Cycloheximide results in increased apoptotic process]], in Jurkat Cells (PMID 10222263)
- Glucose inhibits the reaction [[S-Nitroso-N-Acetylpenicillamine results in increased abundance of Nitric Oxide] inhibits the reaction [Cycloheximide results in increased apoptotic process]], in Jurkat Cells (PMID 10222263)
- Glutathione inhibits the reaction [Cycloheximide results in increased apoptotic process], in Jurkat Cells (PMID 17724027)
- Indomethacin inhibits the reaction [Cycloheximide results in increased apoptotic process], in Amnion, Epithelium, Cells, Cultured (PMID 10554762)
- ITPK1 inhibits the reaction [Cycloheximide promotes the reaction [TNF protein results in increased apoptotic process]], in HEK293 Cells (PMID 12925536)
- ITPK1 mutant form promotes the reaction [[Cycloheximide co-treated with TNF protein] results in increased apoptotic process], in HeLa Cells (PMID 12925536)
- [ITPK1 mutant form promotes the reaction [[Cycloheximide co-treated with TNF protein] results in increased apoptotic process]] which results in increased cleavage of BID protein, in HeLa Cells (PMID 12925536)
- [ITPK1 mutant form promotes the reaction [[Cycloheximide co-treated with TNF protein] results in increased apoptotic process]] which results in increased cleavage of PARP1 protein, in HeLa Cells (PMID 12925536)
- Piroxicam inhibits the reaction [Cycloheximide results in increased apoptotic process], in Amnion, Epithelium, Cells, Cultured (PMID 10554762)
- [S-Nitrosoglutathione results in increased abundance of Nitric Oxide] inhibits the reaction [Cycloheximide results in increased apoptotic process], in Jurkat Cells (PMID 10222263)
- [S-Nitroso-N-Acetylpenicillamine results in increased abundance of Nitric Oxide] inhibits the reaction [Cycloheximide results in increased apoptotic process], in Jurkat Cells (PMID 10222263)
- [TNF co-treated with Cycloheximide] results in increased apoptotic process, in Monocytes, U937 Cells (PMID 10801904)
- [TNFSF10 co-treated with Cycloheximide] results in increased apoptotic process, in Breast, Cell Line, Tumor (PMID 16951203)
- Cycloheximide results in increased autophagosome assembly, in HeLa Cells (PMID 34560126)
- lamellarin D promotes the reaction [Cycloheximide results in increased autophagosome assembly], in HeLa Cells (PMID 34560126)
- Cycloheximide results in decreased canonical Wnt signaling pathway, in HEK293 Cells (PMID 31652400)
- benzyloxycarbonyl-valyl-alanyl-aspartic acid analog inhibits the reaction [[Cycloheximide co-treated with TNFSF10 protein] results in increased cell death], in Brain, Astrocytes, Cell Line, Tumor (PMID 22343715)
- BID mutant form inhibits the reaction [[Cycloheximide co-treated with TNFSF10 protein] results in increased cell death], in Brain, Astrocytes, Cell Line, Tumor (PMID 22343715)
- CASP3 mutant form inhibits the reaction [[Cycloheximide co-treated with TNFSF10 protein] results in increased cell death], in Brain, Astrocytes, Cell Line, Tumor (PMID 22343715)
- [Cycloheximide co-treated with TNFSF10 protein] results in increased cell death, in Brain, Astrocytes, Cell Line, Tumor (PMID 22343715)
- Cycloheximide inhibits the reaction [arsenite results in increased cell death], in HeLa Cells (PMID 34390821)
- Cycloheximide inhibits the reaction [benzyloxycarbonylleucyl-leucyl-leucine aldehyde results in increased cell death], in HCT116 Cells (PMID 17912641)
- Cycloheximide inhibits the reaction [benzyloxycarbonylleucyl-leucyl-leucine aldehyde results in increased cell death], in Prostate, Cell Line, Tumor (PMID 17912641)
- Cycloheximide inhibits the reaction [erastin results in increased cell death], in Connective Tissue, Cell Line, Tumor (PMID 18355723)
- Cycloheximide inhibits the reaction [Paraquat results in increased cell death], in Neurons, Cell Line, Tumor (PMID 18056701)
- Cycloheximide inhibits the reaction [plumbagin results in increased cell death], in Breast, Cell Line, Tumor (PMID 31276663)
- Cycloheximide inhibits the reaction [Vorinostat results in increased cell death], in T-Lymphocytes, Cell Line, Tumor (PMID 11535817)
- Cycloheximide results in increased cell death, in MCF-7 Cells (PMID 22560901)
- Ammonium Chloride inhibits the reaction [[TNF protein co-treated with Cycloheximide] results in decreased cell growth], in Human Umbilical Vein Endothelial Cells (PMID 27867098)
- Carbon Monoxide inhibits the reaction [HMOX1 protein affects the reaction [Ammonium Chloride inhibits the reaction [[TNF protein co-treated with Cycloheximide] results in decreased cell growth]]], in Human Umbilical Vein Endothelial Cells (PMID 27867098)
- Carbon Monoxide inhibits the reaction [[TNF protein co-treated with Cycloheximide] results in decreased cell growth], in Human Umbilical Vein Endothelial Cells (PMID 27867098)
- Cycloheximide inhibits the reaction [erastin results in decreased cell growth], in Connective Tissue, Cell Line, Tumor (PMID 18355723)
- HMOX1 protein affects the reaction [Ammonium Chloride inhibits the reaction [[TNF protein co-treated with Cycloheximide] results in decreased cell growth]], in Human Umbilical Vein Endothelial Cells (PMID 27867098)
- [TNF protein co-treated with Cycloheximide] results in decreased cell growth, in Human Umbilical Vein Endothelial Cells (PMID 27867098)
- [Cycloheximide co-treated with TNFSF10 protein] results in decreased cell population proliferation, in Brain, Astrocytes, Cell Line, Tumor (PMID 22343715)
- Cycloheximide results in decreased cell population proliferation, in MCF-7 Cells (PMID 22560901)
- Cycloheximide affects cellular component organization, in Bone and Bones, Cell Line, Tumor (PMID 35483669)
- Cycloheximide inhibits the reaction [Arsenic Trioxide results in decreased cellular metabolic process], in Lung, Epithelial Cells, Cell Line, Transformed (PMID 34303041)
- Cycloheximide results in decreased cellular metabolic process, in HCT116 Cells (PMID 28211448)
- [Cycloheximide co-treated with TNFSF10 protein] results in increased cellular response to DNA damage stimulus, in Brain, Astrocytes, Cell Line, Tumor (PMID 22343715)
- Cycloheximide affects cellular response to stress, in HeLa Cells (PMID 24036268)
- Cycloheximide inhibits the reaction [benzyloxycarbonylleucyl-leucyl-leucine aldehyde results in increased cellular response to unfolded protein], in HCT116 Cells (PMID 17912641)
- Cycloheximide inhibits the reaction [honokiol results in decreased endoplasmic reticulum organization], in Granulocyte Precursor Cells, Cell Line, Tumor, Endoplasmic Reticulum (PMID 33550458)
- Cycloheximide inhibits the reaction [INS protein results in increased glucose import], in Subcutaneous Fat, Abdominal, Adipocytes (PMID 29380240)
- Cycloheximide results in decreased glucose import, in Subcutaneous Fat, Abdominal, Adipocytes (PMID 29380240)
- [sodium arsenite affects heterocycle metabolic process] which results in decreased abundance of Cycloheximide, in Hep G2 Cells (PMID 38734222)
- Cycloheximide results in decreased histone deacetylase activity, in Epidermis, Keratinocytes, Cell Line, Transformed (PMID 39580082)
- Cycloheximide results in decreased leukocyte chemotaxis, in Leukocytes (PMID 279007)
- Cycloheximide results in increased micronucleus organization, in Spleen, Lymphocytes, Cell Line (PMID 32910239)
- Cycloheximide affects the reaction [huachansu results in increased negative regulation of cell population proliferation], in Hep G2 Cells (PMID 39949800)
- Cycloheximide affects the reaction [huachansu results in increased negative regulation of cell population proliferation], in Liver, Tumor Cells, Cultured (PMID 39949800)
- [TNF protein co-treated with Cycloheximide] results in increased negative regulation of cell population proliferation, in Fetus, Cerebellum, Astrocytes, Cells, Cultured (PMID 32949572)
- Cycloheximide affects negative regulation of cellular response to heat, in CHO Cells (PMID 9113384)
- [[Cycloheximide results in increased negative regulation of translation] which results in decreased abundance of Antigens, Viral] which results in increased negative regulation of interferon-beta production, in HEK293 Cells (PMID 26861016)
- Cycloheximide results in increased negative regulation of translation, in Respiratory Mucosa, Cell Line (PMID 28743738)
- Cycloheximide results in increased negative regulation of translation, in HEK293 Cells (PMID 26861016)
- [Cycloheximide results in increased negative regulation of translation] which results in decreased abundance of Antigens, Viral, in HEK293 Cells (PMID 26861016)
- Cycloheximide inhibits the reaction [puerarin inhibits the reaction [1-Methyl-4-phenylpyridinium results in increased positive regulation of cell death]], in Neural Stem Cells, Cell Line, Tumor (PMID 27796870)
- Cycloheximide promotes the reaction [Paraquat results in increased positive regulation of cell death], in Neural Stem Cells, Cell Line, Tumor (PMID 26409479)
- Cycloheximide results in increased positive regulation of cell death, in Neural Stem Cells, Cell Line, Tumor (PMID 26409479)
- Cycloheximide inhibits the reaction [bisphenol A results in increased positive regulation of cell population proliferation], in Endometrium, Cell Line, Tumor (PMID 30022450)
- Cycloheximide results in decreased positive regulation of cell population proliferation, in Hep G2 Cells (PMID 17966066)
- Cycloheximide inhibits the reaction [Curcumin results in increased positive regulation of programmed cell death], in Neuroglia, Cell Line, Tumor (PMID 29723631)
- Cycloheximide results in decreased positive regulation of translation, in Lung, Cell Line, Tumor (PMID 27629431)
- Cycloheximide promotes the reaction [cobaltous chloride affects positive regulation of vascular endothelial growth factor production], in Human Umbilical Vein Endothelial Cells, Cells, Cultured (PMID 8537383)
- Cycloheximide promotes the reaction [nickel chloride affects positive regulation of vascular endothelial growth factor production], in Human Umbilical Vein Endothelial Cells, Cells, Cultured (PMID 8537383)
- Cycloheximide promotes the reaction [Oxygen deficiency affects positive regulation of vascular endothelial growth factor production], in Human Umbilical Vein Endothelial Cells, Cells, Cultured (PMID 8537383)
- Cycloheximide inhibits the reaction [sodium arsenite results in increased protein localization to cytoplasmic stress granule], in Bone and Bones, Cell Line, Tumor (PMID 25237887)
- Cycloheximide inhibits the reaction [TAK-243 results in increased protein sumoylation], in Neurons, Cell Line, Tumor (PMID 31285264)
- Cycloheximide inhibits the reaction [TAK-243 results in increased protein sumoylation], in HeLa Cells (PMID 31285264)
- Cycloheximide inhibits the reaction [TAK-243 results in increased protein sumoylation], in Bone and Bones, Cell Line, Tumor (PMID 31285264)
- Cycloheximide inhibits the reaction [benzyloxycarbonylleucyl-leucyl-leucine aldehyde results in increased protein ubiquitination], in HCT116 Cells (PMID 17912641)
- Cycloheximide inhibits the reaction [benzyloxycarbonylleucyl-leucyl-leucine aldehyde results in increased protein ubiquitination], in Neural Stem Cells, Cell Line, Tumor (PMID 26409479)
- Cycloheximide inhibits the reaction [honokiol results in increased protein ubiquitination], in Granulocyte Precursor Cells, Cell Line, Tumor (PMID 33550458)
- Cycloheximide inhibits the reaction [sodium arsenite affects regulation of cellular response to stress], in CHO Cells (PMID 9113384)
- Cycloheximide affects regulation of DNA-templated transcription, in Bone and Bones, Cell Line, Tumor (PMID 35483669)
- Cycloheximide inhibits the reaction [Paraquat affects regulation of mitochondrial membrane potential], in Neurons, Cell Line, Tumor (PMID 18056701)
- Cycloheximide inhibits the reaction [Paraquat results in increased release of cytochrome c from mitochondria], in Neurons, Cell Line, Tumor (PMID 18056701)
- Cycloheximide inhibits the reaction [[arsenite results in increased stress granule assembly] which affects the localization of PABPC1 protein], in HeLa Cells (PMID 34244458)
- Cycloheximide inhibits the reaction [bisphenol A results in increased stress granule assembly], in Bone and Bones, Cell Line, Tumor (PMID 33431410)
- Cycloheximide inhibits the reaction [[Dithiothreitol results in increased stress granule assembly] which affects the localization of PABPC1 protein], in HeLa Cells (PMID 34244458)
- Cycloheximide inhibits the reaction [sodium arsenite results in increased stress granule assembly], in Bone and Bones, Cell Line, Tumor (PMID 33431410, 39387926)
- Cycloheximide affects the reaction [CD40 protein affects translation], in HeLa Cells (PMID 15611226)
- Cycloheximide results in decreased translation, in Cell Line, Tumor (PMID 25624349)
- Cycloheximide results in decreased translation, in Ovary, Cell Line, Tumor (PMID 30821613)
- Cycloheximide results in decreased translation, in Caco-2 Cells (PMID 37315771)
- Cycloheximide affects transport, in Caco-2 Cells (PMID 37315771)
- [Cycloheximide affects transport] which results in decreased transport of Taurocholic Acid, in Caco-2 Cells (PMID 37315771)
- Cycloheximide inhibits the reaction [plumbagin results in increased vacuole organization], in Breast, Cell Line, Tumor, Cytoplasm (PMID 31276663)
